KIRREL3: pathway-derived functional interactions
Reactome functional interaction network. Organism: Homo sapiens.

- KIRREL3 is functionally linked, without direction, to [same complex, shared input] NPHS1.